MNXR165997: phospholipid-hydroperoxide glutathione peroxidase

Reaction: glutathione disulfide (MNXM1371191) + a hydroxy polyunsaturated fatty acid (MNXM162646) + H2O (WATER) = a hydroperoxy polyunsaturated fatty acid (MNXM16642) + 2 glutathione (MNXM490899)
Not balanced or not checked.
Compounds:
- glutathione disulfide (MNXM1371191; chebi:58297), C20H30N6O12S2, charge -2, SMILES [NH3+][C@@H](CCC(=O)N[C@@H](CSSC[C@H](NC(=O)CC[C@H]([NH3+])C(=O)[O-])C(=O)NCC(=O)[O-])C(=O)NCC(=O)[O-])C(=O)[O-]
- a hydroxy polyunsaturated fatty acid (MNXM162646; chebi:131871), CHO3*, charge -1, SMILES O=C([O-])[*]O
- H2O (WATER; mnx:WATER), H2O, charge 0, SMILES [H]O[H]
- a hydroperoxy polyunsaturated fatty acid (MNXM16642; chebi:134019), CHO4*, charge -1, SMILES O=C([O-])[*]OO
- glutathione (MNXM490899; chebi:57925), C10H16N3O6S, charge -1, SMILES [NH3+][C@@H](CCC(=O)N[C@@H](CS)C(=O)NCC(=O)[O-])C(=O)[O-]
EC numbers: 1.11.1.12 (phospholipid-hydroperoxide glutathione peroxidase)

The same reaction in each source database:
- Rhea 19057: a hydroperoxy polyunsaturated fatty acid + 2 glutathione = a hydroxy polyunsaturated fatty acid + glutathione disulfide + H2O
